# Ribosomal RNA large subunit methyltransferase E (gene RLME, UniProt Q6G4Z3, HMDBP12063); also called 23S rRNA Um2552 methyltransferase, rRNA (uridine-2'-O-)-methyltransferase

Organism: Bartonella henselae str. Houston-1
EC: 2.1.1.166
Specific function: Specifically methylates the uridine in position 2552 of 23S rRNA at the 2'-O position of the ribose in the fully assembled 50S ribosomal subunit.
Domains: FtsJ (PF01728)

## Associated metabolites
2'-O-Methyluridine

## Gene Ontology
Cellular component: cytoplasm
Molecular function: rRNA (uridine-2'-O-)-methyltransferase activity

## References
PMID 15210978